butylcyclohexane
Homo sapiens, Comparative Toxicogenomics Database, MeSH C474480

Butylcyclohexane results in decreased activity of protein:
- CYP1A2 (PMID 15916432)
